Text mining of the figure suggests these Homo sapiens genes: APC, CTNNB1, CAT
Text mining of the figure suggests these Mus musculus genes: Apc, Ctnnb1, Cat

Caption: A, Our model is that APC mutations selectively activate the β-catenin branch of WNT signaling downstream of GSK3. Thus, the ability of GSK3 to phosphorylate a large number of cellular proteins, leading to their ubiquitination and degradation, is unperturbed (WNT/STOP off). This degradation serves as a catabolic source of free asparagine, which prevents asparaginase-induced tumor death. Asparaginase structure is from PDB: 2HIM.B, In R-spondin fusion CRC, WNT signaling is activated upstream of GSK3, which results in activation of both the WNT/β-catenin and the WNT-dependent stabilization of proteins (WNT/STOP) branches of this pathway. Activation of WNT/STOP inhibits protein degradation, limiting cellular asparagine availability, and triggering a unique vulnerability to its enzymatic degradation by asparaginase. Thus, asparaginase therapy induces tumor death in R-spondin fusion CRC. In APC-mutant CRC, selective inhibition of GSK3α phenocopies this effect.
Paper: Exploiting the Therapeutic Interaction of WNT Pathway Activation and Asparaginase for Colorectal Cancer Therapy. Laura Hinze, et al. Cancer Discov. ;10(11):1690-1705. PMC7642035, F6
Pathway figure: Therapeutic Interaction of WNT Pathway Activation and Asparaginase
